Transcription factor: cad (caudal)
Organism: Drosophila melanogaster
Source: DroID transcription factor to gene interactions (part 2 of 2)

Targets from modENCODE-24-JAN-11, continued:
CG11456, CG2701, Prosbeta6, nej, GEFmeso, CG42369, Bdp1, AGBE, CG4462, CG30339, CR14033, Gs2, CG42365, Prosalpha6, FBgn0053139, CG32687, CG31751, CG7370, Cnot4, Lsm10, CG13216, CG43759, lab, mgl, dunk,
CG13369, CG32100, CG30460, Dip-B, ProRS-m, CG42559, CG31157, CG12773, Gycalpha99B, wda, Glut4EF, bib, gce, moody, cas, Sou, CG7829, CG14246, CG32572, Alp10, CG7772, Hex-A, Membrin, sdt, bic,
CG3703, obst-I, Pfas, p53, tej, PolE1, Gr22e, Prm, CG6424, CG13318, mts, CG8435, CG2812, CG15025, Patronin, MTPAP, CG6959, gcm2, CG9331, Trs31, CG17994, CG16719, Cnx99A, CG13113, CG14965,
CG3634, AttC, Ilk, pita, Traf4, aurB, CG3842, Trxr1, CG14132, Argk1, CG17036, cert, CG30338, Shmt, CG31064, Slik, mura, CG31848, CG31800, Fibp, SLIRP2, Non3, Pex11c, meigo, xit,
sphe, CHKov2, CG10859, Caf1-180, Exo84, CG12828, CG3408, ND-B14.7, Pus10, dia, CG33468, CG11378, CG14324, CG12857, Gfat2, CG6659, sxe2, CG2865, CG9281, Hsp22, SkpA, CG8813, pths, vls, CG31638,
kermit, kappaB-Ras, Teh2, Stt3B, CG16812, Cpr64Ab, FBgn0000409, CG17258, CG2493, Lim1, Cp7Fc, IFT54, Ranbp21, eEF1delta, Taf3, sbr, CG13561, CG9205, CG11883, alt, Csk, CG42788, CG8366, Adi1, Sin3A,
CG10479, Top1, CG14506, Skp2, SoYb, Ubqn, CG42331, CG3294, CG13930, Mis12, U2af38, Chro, CG11381, pim, CG13326, Dhod, CG11686, sty, CG7987, CG42374, CG31678, Obp57d, CG7789, Gnmt, CG34376,
Obp99c, CG31102, l(3)73Ah, CG18004, Cht2, CrebA, CG13928, crol, CG13868, CG10104, Abcd1, puf, tmod, RfC38, tefu, ArgRS-m, Arf1, CG32473, HP1b, lbe, ITP, Dgp-1, CycA, Syn1, inaF-C,
CG10226, CG33127, how, Takl2, CNMa, Su(z)12, CG12795, Tsp42En, Lrch, CG7737, ASPP, CG1902, CG4582, BRWD3, FBgn0031842, AIMP3, sgl, NKAIN, Sgt, CG7080, crc, CG14926, Prat2, dpp, rdx,
cv, CG8219, Inos, Cerk, CG10584, CG9902, Sh3beta, RhoBTB, glec, Pex11ab, DCTN3-p24, CG10208, GCS2beta, CG3436, CG8617, Rfx, fz4, CG17298, Lip1, Sfxn2, tal-AA, Cand1, Vps8, Art6, PIG-T,
Mst89B, mRRF2, Hsdl2, CG5961, loqs, Rga, CG1662, CG5676, CG2006, CG6567, CG32243, Polr1H, Larp4B, Su(Tpl), D, CG14085, nAChRbeta3, rig, mRpL13, comm2, CG9663, CG10195, CG11241, Miro, CG6144,
APC10, Naa35, CG6195, Cad88C, U2af50, CG34179, CG7135, CG13876, dnr1, sgg, CG15084, CG43658, dlt, CG3301, CG6398, CG31528, CG13919, CG17207, CG15563, CG12868, Agpat4, FBgn0001981, CG18547, Hr3, PGAP2,
Atg2, CG8172, CG1663, FBgn0037636, spdi, Br140, trbl, CG34134, LSm3, mag, CG42307, Sc2, CG2202, Timp, Lk6, FBgn0250876, Su(fu), CG2082, CG5697, CG9213, CG40486, CG4627, CG32187, NAT1, CG7208,
alpha-Est8, Sod3, lds, CG11523, Naa15-16, CG33511, Npc2a, CG4570, CG16789, Ugt303A1, CG7882, Poxn, CG5377, Dolk, CG3163, CG7384, Cpr64Ac, Scm, CG32061, CG5866, CG8379, CCKLR-17D3, nom, ewg, vib,
CG7691, CG9416, Zpr1, CG11109, CG32647, CG18747, acs, CG1792, Gba1a, CG13137, Usp2, CG12024, Argl, kraken, Rbbp5, CG12426, CG18081, Tsp3A, sev, CG14659, Tango14, lmgA, CG4213, CG6163, Capr,
AttD, Arts, SelG, CG14657, B-H2, CG12091, Hr39, CG13907, CG8173, CG14422, MESR6, CG2685, Ptp99A, Rh3, MsrA, CG15547, CG30458, ETH, Prp6, oxt, CG34224, CG17193, Srpk79D, Tnks, CG33128,
FBgn0050497, Sap-r, CG3008, Hcs, dsf, CG8180, FBgn0014002, Culd, FBgn0038639, Rme-8, alc, Syt14, Chs2, CG17930, dpr8, kkv, CG6299, CG15480, CG16762, tra, Ddx56, Ptx1, Vps4, cpa, CG3226,
cher, CG15390, smid, retinin, CG10560, Fic, bru2, Nca, CG12016, Ppt1, Osi8, hzg, gd, CG14573, Jon65Aiii, Hsp68, Spc25, Vamp7, msn, Vha100-5, Hsp26, drm, CG5721, CG31559, CG12659,
Fatp1, Pmvk, Ype, CG5506, CG8343, CG6966, CG3386, eIF2alpha, CG31875, KCNQ, prtp, Nepl14, mRpL2, Vha100-4, Dpm2, CG14282, Nepl16, CG15233, Mic26-27, C15, CG9673, CG4440, Alas, ey, CG3520,
CG15546, CG4455, E(spl)malpha-BFM, ScpX, CG7140, CG11961, CG14380, SrpRbeta, CG14014, CG13081, Ifrd1, CG32054, Hipk, fs(2)ltoPP43, Npc2e, Jhbp6, Tpl94D, Tmem131, Drep3, Pal2, CG8031, CG6683, rudhira, mod(mdg4), pins,
Argp, Cyp304a1, CG5151, geko, magu, CG10068, CG6293, mRpS18B, RpL23A, CG33303, CG17784, CG10209, Drice, CG13996, CG31464, Gart, hpo, CG9590, CG12362, PIG-L, CG11192, ERp60, CG15773, tho2, Ccm3,
Ubc2, CG2186, Whamy, Ugt301D1, CG9547, CG13631, CG32024, CG14079, CG32409, morgue, CG15642, CG13443, Snr1, CG10431, Nrg, barc, CG13784, Cyp4e2, CG9467, Apt1, CG3902, zetaTry, CG8757, CG17078, CG11815,
FBgn0002607, halo, Ance-4, CG2540, CtsK2, sip2, CG18367, CG17375, Rpn5, Dhc62B, CG7366, Gfrl, CG7985, mRNA-cap, Pits, IA-2, Tps1, CG31231, CG13917, CG6066, RpS23, Gbeta76C, CG8517, CG16727, Hsl,
btz, Acbp2, CG11474, lark, phu, CG30037, CG10051, CG12499, CG31343, CG1273, CG18563, zen2, CG3253, CG31038, CHES-1-like, PGRP-LF, Atg4b, Dic61B, NimC4, Pex10, CG9117, CR33013, yps, CG13293, CG18635,
Ant2, nerfin-2, tbrd-3, Eglp4, BobA, lobo, hydra, FBgn0051728, sel, JMJD4, obe, Hexo2, CG5805, CG13084, CG30385, Poc1, CG7655, slgA, dnc, beta-Spec, CG1316, abd-A, ND-75, atos, lap,
CG33233, sesB, RpL32, Alr, DppIII, Clc, CG6800, CG31626, Pp2A-29B, Grx5, Nubp1, mRpS17, CG3777, dpr12, babos, CG11327, su(Hw), AP-1-2beta, CG6933, Pax, D19A, CR31958, Ing5, Hat1, Rchy1,
CG33191, CG16779, Pomp, Dr, slp1, hob, CG4752, CG13305, CG4619, Sse, mRpL12, Sry-alpha, Tsp29Fb, dgt3, IPIP, Cap-D3, Septin5, CG5757, CG42366, AOX2, Pink1, SdhB, BOD1, Atf6, LanB2,
CycY, Hpr1, Prx4, CG42353, drpr, CG5126, c(3)G, Trc8, Mcm6, bgcn, EcR, Gale, Art4, FBgn0086899, Usp10, CG4596, Gmer, CG15599, Vps13, EndoA, DAAM, CG6454, CG4382, CG4004, rn,
Cpes, GlcAT-S, bcd, Rpn12R, crn, CG5532, CCT1, mRpL52, HmgD, rgn, Fur1, insv, Adck5, Idh3g, TMEM216, mtm, Ctr1B, CG17359, CG42675, CG7183, CG32225, CG17378, CG15628, CG4294, mnd,
CG11164, CG31431, Rpn11, chm, CG10126, SP1029, eIF2Bbeta, FBgn0036998, Vps16B, robo2, Edem2, wdn, CG17597, Fgop2, GNBP2, Sfmbt, Vps53, thetaTry, nclb, msl-2, Klc, alphaTub67C, mfrn, CG7271, mor,
Socs36E, ppan, CG7755, Lsp1beta, CG14568, eIF4H2, Mipp1, CG31436, CG42568, CalpC, Hmgcr, Cyp28d1, Pex19, Tpi, Lerp, Mvb12, Syx1A, fbl, Kap-alpha3, Rrp4, Gr59e, CG45105, RtGEF, Chrac-16, Nrx-1,
l(2)efl, Tmtc1, zpg, fd96Ca, CG14785, CG11655, ND-B22, Cpr49Ab, CNT2, dgt1, eIF3c, Seipin, Strip, CG11703, CG8736, RhoGAP18B, CG7889, GatB, Rab40, Pbgs, Arf6, CG12159, CG7110, SNF4Agamma, crp,
trus, CG30284, CG14495, Ndf, rho-5, Hus1-like, CG13454, GATAe, CG1416, hiw, Act88F, Ppcs, Sas-6, Cyp317a1, maf-S, PolZ2, FBgn0261548, CG42329, LManVI, CG31183, Cyp6a9, CycB3, uno, ecd, CoRest,
RhoL, CG31635, CG42540, ppk3, CG6685, loopin-1, CG7914, Sin1, Dic1, CG1143, Mical, SLIRP1, CG5273, CG10562, bwa, CG3735, CG33099, Ppcdc, CG4049, Pdp, CG3597, Sirup, CG17475, CG6028, CG1582,
CG17996, kst, Dll, Orp8, CG14120, SH3PX1, Trs20, MRG15, Pino, lmgB, Dtg, Ae2, CG7695, CG8197, ND-20L, pigeon, Tsp42Eg, Ets97D, ND-13A, CG15641, Mtl, Gdh, FBgn0036660, ppk26, spas,
Als2, CG6654, Mayo, CG4887, NELF-B, CG6689, L2HGDH, Tsc1, Atg17, Vha16-5, Rsph3, CG31776, Tango6, Clk, beta3GalTII, CG16815, mdy, CG18745, in, mei-S332, NiPp1, Dph4, Akap200, veil, hay,
Syx17, numb, Vm26Ac, CG8907, TfIIA-L, bif, hng2, CG15142, G9a, MED24, Trxr2, NdufV3, CG10621, Cog1, Baldspot, Nlp, Ire1, CG15385, CkIalpha, Nup37, Phb1, RhoGAPp190, Notum, pzg, Cad86C,
Taf4, tun, Rab27, CG42404, Cln7, scw, chrb, CG17508, path, Flad2, CG15126, Dg, pnt, CG10910, bou, rswl, Orc4, Hinfp, CG10600, Dyro, eIF4A, Amy-p, ATPsynCF6, Crtc, CG11417,
pxb, Sfp33A3, CG7970, CG15443, Ost48, inaF-B, CG2224, B4, CG17122, CG3649, retn, CG13385, adp, CG30096, pinta, CG12209, CG14615, CG8578, CG15120, CG30344, cindr, Idua, CG34324, psd, kibra,
CG11170, sotv, G6P, RpS4, AP-2alpha, odd, SoxN, CG8301, Abcd3, CG3918, Ubc87F, CG10911, pdgy, M7BP, CG31915, Irk2, CG18661, simj, l(1)sc, jp, ImpE1, MED8, Plc21C, FBgn0040994, Vsp37A,
CG1943, Tdrd3, TM9SF4, CG13284, egl, CG11251, CG7924, Hyccin, Npc1a, sano, CG12914, Nf-YB, CG5112, CG4218, CG14968, eIF3m, CG4679, RpS16, GABA-B-R2, CG12206, Sik3, brm, Tgi, Secp43, CG44774,
CG1074, CG10737, CG10508, Remo, CG7430, CG11920, mtt, AANATL5, Adgf-A, CG13067, sstn, MEP-1, pnut, CG14312, dao, SNCF, ttm50, phr, ChAT, lilli, Pep, Smox, woc, cg, Nuak,
CG3342, CG12541, Odc2, Set, CG31253, Proc-R, FBgn0261593, ovo, CG5828, RpL4, Sld5, mys, CG7255, scyl, RpS15, CG8677, eIF1, CG10904, Hsc70-4, HP4, Hrs, CG30184, Ktch, bru3, FBgn0001974,
CG9705, Qsox1, CG33159, CG30269, CG17717, CG2258, Cp18, feo, mud, Ets65A, CG7992, laza, Clamp, CG6362, Mpc1, lili, RhoGAP100F, Est-Q, Galphas, CG13054, ND-23, Plp, Tnpo-SR, CG7724, CG17075,
dlp, Pdp1, CG15894, CG6885, CG7298, CG43347, CG2694, Pgant2, CG4593, HemK2, az2, CG31360, CG13160, Pi4KIIIalpha, Adk3, mrt, klu, CG30065, CG8243, GramD1B, CycT, Zmynd10, BigH1, CG10616, Non2,
cwo, Adar, Ankle2, ScsbetaA, Dmtn, CG3014, mei-P22, Coa7, CG30196, FBgn0259917, mael, CG34325, LManIII, ATPsynB, CG32450, ppk6, Taz, CG10907, l(3)04053, CG10171, CG42322, CG14817, Vang, Rpt3, sip3,
CG6696, CG9921, Pstk, S-Lap8, tra2, Fancl, LRR, CG42379, CG6296, Obp19b, Sur-8, MKP-4, Tsp39D, rngo, Mat89Ba, bur, CG3652, Tpr2, CG10802, CG14042, Ubc6, ksh, Noa36, CG8051, CG5376,
Ric, CG15021, CG7920, ct, MESR4, Eip75B, Chi, Pdss2, CG4313, Brd7-9, Had2, CG14915, RpL18A, eIF6, Ask1, CG8838, l(1)G0196, Coq6, CG13982, FBgn0261014, for, UQCR-11L, syd, CG32365, gkt,
Kat60, CG33791, a, CG4230, Bsg, CG4041, CG6006, CG31522, sofe, CG31229, CG5191, Gbeta5, NAAT1, Meltrin, CG4045, Stat92E, bard, Ugt37B1, CG18132, CG11382, CG34451, DCTN6-p27, Ir76b, Gld2, CG15152,
Cul5, COX5BL, CG30273, CG6168, CG17230, sina, Nagk, mrj, Abl, CatB, Tmem18, Nedd4, mRpL43, Hou, CG10348, Cln3, dila, TyrRS, CG4465, Ptp10D, UK114, fs(1)h, Inx5, CG7841, Dpm3,
CG5104, CG8997, CG5250, FBgn0041203, Liprin-gamma, AhcyL2, CG2921, mRRF1, Pdrg1, Tsf3, CG6985, sktl, ca, Git, CG34347, RhoU, wge, FBgn0033466, CG3397, dwg, E2f1, CG11141, DUBAI, Efa6, Pex6,
CG5281, CG8635, CG8312, mRpL48, et, CG1532, FBgn0033075, Cyp9f2, chic, loco, CG7720, CG32694, CG15283, sni, ninaG, spen, Edg78E, CG13711, Vm26Ab, CG42382, Akt, mEFTu1, MICU3, Stt3A, CG13074,
POLDIP2, Cyp1, CG1647, Nepl7, qsm, Mitofilin, CG2182, ft, CG15111, Kdm4A, Alg2, Irp-1A, Rab11, CG13430, fs(1)Yb, raw, CG11791, CG9254, CD98hc, PolG1, CG10026, Uba3, NFAT, CG14650, unpg,
CG11755, CG10096, Su(var)3-3, ph-p, FBgn0032361, Snrk, ATP8A, by, CG14107, Or2a, Pdk, CG13482, CG3919, FBgn0037352, CG34248, Syb, CG9636, car, tim, CG31922, MED17, Sdb, Ote, CG15572, CG8925,
disco, garz, cue, CG4709, CG5554, Glys, sax, CG3609, dgt6, Rad17, ubl, Septin1, eIF3d1, CG14572, CG30043, Desat1, CG34457, RpL13, CG6707, nSyb, Tret1-2, AsnRS, alphaTub84B, AOX4, CG31139,
CG42360, fj, CG9173, Atox1, per, CG7600, Max, HPS4, CG18605, Gr5a, msps, Irp-1B, CG1801, Hakai, FBgn0015541, GC1, Nepl13, CG30324, Cox10, Gr64c, PsGEF, Snup, sca, FRG1, CG33965,
TrpRS, Hmx, CAH3, CG13492, opa, amrt, Polr1D, Ttc30, DNAlig4, Srp68, w, tou, tilB, RpL7A, Ccdc114, ReepA, upd1, CG4820, CG14286, CG33695, mfas, CG2854, mRpL37, CG8066, AnxB9,
Nadk1a, CG33281, CG15820, PAN3, mthl10, CG6055, Sec31, hig, FBgn0259234, CG30036, Uba1, Ass, mRpS28, alpha-Est10, salt, PhKgamma, RasGAP1, ppk30, CG9114, CG30089, CG42709, Rop, NKCC, Ogg1, fra,
MED16, wts, CG11149, CG9068, CG17544, grh, NimB3, tor, Pbp45, CG17991, CG14770, CG31717, CG31141, CG13999, CG8773, cup, Asph, ND-B18, Adsl, Prip, CG32022, crim, CG13884, l(3)L1231, CG10512,
CG8818, CG3610, CG7352, l(1)10Bb, Caper, CG13319, Ice1, Gapvd1, CG7120, Ras64B, Su(H), Vdup1, Col4a1, CG9300, lbl, cDIP, Ptp52F, CG4734, CG4853, CG12321, CG10098, Mur29B, FBgn0050034, Oda, MetRS,
ato, Eph, CG15892, ND-B14.5AL, CG43897, Cyt-b5-r, CG3769, mRpS21, CG13033, Ns3, bmm, REPTOR, Fnta, Rtel1, brwl, Alp11, RhoGEF2, Fmo-2, CG34198, CG9839, GAA1, PIG-K, wkd, Nak, Nup58,
CG5455, Thor, CG18744, spn-E, GstE12, Hsp67Ba, CG10581, P5cr, Ugt35C1, Or33c, Ccp84Ac, ATPsynD, CG8298, spn-D, Dip-C, sl, CG17129, CG7381, CG8841, Sec15, CG17147, ric8a, CG31921, CG33263, Tret1-1,
CG32276, mib1, Vha68-1, CG15657, tna, Pdxk, CG13716, fs(1)N, Uba4, CG14160, Tep4, Art7, Oatp30B, raptor, Rbp6, CG42673, CG42488, Hira, FBgn0028904, CG32447, CG17734, CG5254, FBgn0028519, Rif1, CG6465,
CG42489, CG6462, CG33704, Adgf-C, CG9626, IntS3, nvy, mh, ND-PDSW, SelR, CG12299, CG10939, CG32444, Lsd-2, Ptpmeg2, CG10916, ttk, CG4053, Fer1HCH, spirit, GluRIID, CG3119, ihog, CG32196, Cht12,
tsg, eve, CG5882, CG32590, MCPH1, Fcp1, Sfp53D, EMC3, psidin, snRNP-U1-70K, GstT1, Btnd, RAF2, CG8774, Cdc27, CG6262, CG1824, CG5068, Ms, CG6428, CG18476, Ubr3, hang, nenya, CG7785,
Glut1, Vha16-3, osy, CG13532, CG33140, FBgn0004009, mRpL27, scramb2, Jon44E, CG33160, lncRNA:CR13130, CG31548, CG12116, thr, Sec24AB, CG15096, CG32638, Pex16, Phk-3, nub, Nfs1, CG6254, CG7991, Pka-R2, Cyp313b1,
Paf-AHalpha, LysB, bys, betaGlu, CG4770, Hers, CG30187, f-cup, CG15449, CG7164, Tep3, cad, CG5577, Adhr, seq, CG15876, dpr2, Ptp69D, GCS2alpha, Gr23a, mab-21, CG5327, dachs, CG1575, CG31627,
CG15211, PPO2, Octalpha2R, l(2)k01209, GlnRS, CG11596, CG34203, ND-B15, CG42335, pasi1, CG1354, CG42296, Ssdp, CG8323, FBgn0035411, Su(z)2, CG7246, Rsph1, Naam, Nep1, CG2926, Polr3K, CG14441, rtv, scny,
primo-2, Act79B, Obp19c, O-fut1, Oatp33Ea, upd3, Mpp6, CG13806, Nubp2, CG34236, CG13954, CG4239, CG5386, Tctp, Spp, Itgbn, CG17029, Cpsf160, CG30020, CG15617, Spn42Da, CG1317, CG15482, NtR, CG15525,
CG5853, Lipt2, Lrpprc2, CG17233, CG13217, Teh3, CG12581, CG8097, CG31365, CG32170, CG3955, Inx3, CG17834, Paris, CG9877, stan, CkIIalpha-i1, KrT95D, dmpd, CG31457, CG13315, Atg18b, robl37BC, ova, Sdhaf3,
CG8006, Ugt303B2, bonsai, Bcs1, ND-42, CG42560, sll, FBgn0028974, Bug22, Prosbeta2R2, Cyp309a2, Ca-alpha1D, Pi3K92E, sordd2, gdl-ORF39, CG10674, CG9581, Got2, TTLL3B, yki, CG2218, CG1941, Tip60, ktub, CG30384,
CG6012, CG5850, CG3984, FER, Sarm, mRpL49, mbo, ATPsynbeta, Fer2LCH, CG13625, CG15561, CAH13, Tmem214, Fib, CG34150, Sbds, Usp16-45, CG34214, Gmap, Oseg4, Cks30A, CG13287, Peritrophin-15a, mRpS16, unc-13-4A,
Pgls, sif, shn, trio, Gem3, RabGGTa, puc, dap, pcs, CG3246, CG7239, CG5098, Or42b, brv3, Psf2, barr, Cpsf73, ac, CG7556, CG14194, ocm, CG8329, CG32110, CG5953, ItgaPS5,
zfh1, Catsup, Nopp140, CG9215, Ir60b, ATPCL, CG4951, E(spl)mbeta-HLH, CG6005, Rpt4, lectin-28C, CG12147, Sirt2, Mpcp2, sloth1, CG4781, Fa2h, Ir62a, Dad, CG14234, Ucp4C, Pur-alpha, ND-39, CG13108, CG9312,
kel, Pp2C1, CG12877, CG33098, CG10300, Polr2G, cni, CG4712, CG12535, sqa, CG5902, CG8526, byn, alpha-Man-IIb, ras, CrebB, Mrtf, CG13047, CG15824, CG34263, fkh, CG18540, dve, CG4882, CLIP-190,
t-cup, CG6073, CG10516, Zasp66, Egfrap, CG3091, Ist1, l(2)34Fd, CG33228, CG5194, CG12170, CG9915, CG12375, csw, CG10064, ALiX, CG34398, clos, Wdr92, CG7460, CG12204, P32, CG4658, TTLL12, l(2)dtl,
Tspo, CG6231, Cypl, VhaPPA1-2, CG15922, Tm1, Rpt6R, Atpalpha, unc-5, CG32305, CG31313, SmydA-1, Osi19, PIG-C, wap, CG12341, CG34228, vap, CG3529, Kif19A, CG13594, tko, CG13239, CG1231, run,
Septin4, Dek, ham, tal-2A, CG1698, CG7044, elav, CG8249, Nrt, CG12883, CG8176, CG4610, osp, alpha-Man-Ia, CG14326, Spn27A, ec, FBgn0040237, Idgf6, vimar, Tango4, CG31419, Fadd, RnrS, S6kII,
fng, Osbp, Hsp83, CG3776, Ziz, Pepck1, Cds, CG44153, CG18268, Blimp-1, CG10353, Hel89B, mTerf5, CG15772, fu, CG42750, obst-F, Glyat, Spn, Es2, rempA, CG14383, side-VIII, Nop17l, esn,
Prdm13, Osi20, Tbce, CG12194, CG10086, mRpL38, Rbfox1, CG8569, CG10681, pns, FBgn0039177, CG4393, Gp150, otk2, Cpr92A, phyl, wor, shot, St3, CG12128, Pof, GluProRS, CG8541, Rpt1, CG32547,
MESR3, mRpL4, CG14857, Nup153, CG5644, Dap160, CG16935, CG12020, tap, so, AMPdeam, Cmpk, CG42383, fz, ab, GstO3, fabp, Ublcp1, CG17361, tll, mRpS30, CG8564, PCNA2, sfl, Fpgs1,
sqz, CG42747, CG10747, Hsc70-5, Pat1, CG5498, grnd, CG2930, grn, GXIVsPLA2, CG13101, CG15279, ver, Usp32, nur, CG15022, CG33679, CG18536, Trim9, CG6927, CG32650, ced-6, CG9988, niki, Grl58a,
ckn, Adgf-B, CG17124, CG13215, CG31797, PolA2, CG5107, RpS15Ab, Abp1, Cortactin, PIG-G, sdk, Smyd4-2, CG42724, OdsH, Sfp24F, Calr, Tim17b2, CG5541, mre11, ball, ash2, CG4751, Axn, Vrp1,
CG3065, bab2, y, Blos2, CG9389, Lnpk, CG3662, CG4452, CG10444, Nup133, Dic3, Abi, atl, Vha100-2, nemy, mas, Ssadh, CG14767, Nf-YC, CG9344, CG7276, CG10332, Ets21C, CG3356, CG13344,
CG15528, CG4459, NaPi-T, CG6184, tara, Jheh3, CDase, trr, Oatp58Dc, Agpat2, CG10958, CG10866, Mdh2, Pex5, Pgm1, MED15, Hrb87F, Etl1, hid, NT5E-2, Rpt6, Usp30, mRpS22, mey, lncRNA:CR34044,
abs, Spt7, Lectin-galC1, Kebab, Rbp1, rho-4, bol, Ocrl, CG12991, CG4286, CG13126, COX8, wit, CG12576, mr, CG42566, CG16787, wls, CG18568, CG11050, Bfc, CG16813, CG10749, Cog7, mRpL18,
CG11825, Rpn9, CG17726, Ide, Nurf-38, cal1, PIG-P, Mau2, Taf9, fzr, CG4681, U2A, gzl, Der-2, MED4, chn, Amph, CG11668, IscU, CG5787, Brr2, CG11999, Decay, CG8306, CG13643,
p115, CG1324, CG14667, heca, CG31126, CG13001, CG4238, CG8611, CG32066, Aplip1, Psf3, Nep7, Scamp, GLS, CG8119, CG6178, Mdh1, cic, CG3770, CG9784, mnb, CG5674, CG10514, mtg, ana1,
Sry-beta, Ibf2, Gclc, Boh1, NimC3, CG14543, CG14668, CG8501, unc-104, CG11529, PyK, CG13891, Trmt6, Spn100A, Myo31DF, Khc-73, ebi, CG13004, Pgd, dac, CG7182, Cpr76Bb, CG3857, Pka-C1, Hip1,
CG14088, glo, CG10555, CR17024, Alp9, mub, CG11857, eIF3b, dsx-c73A, CG18558, Rad23, CG34230, CG31200, hubl, Gdi, Acp32CD, S-Lap7, Tb, Xpd, CG34133, CG13872, egh, Pepck2, CG3655, CG3407,
spg, CG34433, CG7322, yellow-e2, grsm, Exn, Zcchc7, PH4alphaNE1, sav, Vps28, CG18746, PIP82, Ing3, CG11588, Picot, CG11951, Ipp, Prp16, Lpin, Sodh2, GstE5, Xrp1, CG9743, FucTB, sprt,
l(3)87Df, mrva, CG2641, CG7031, CG17721, CG3982, skd, PCB, CG17264, CG17746, CheB38c, epsilonTry, FASN1, subdued, ThrRS, Atg12, twf, kmg, E(bx), CG13384, SrpRalpha, betaCOP, CG1620, Fbxl4, usp,
Vps35, Iswi, CG13674, Dgkepsilon, Npc2h, CG12926, mlt, Arp53D, Spn43Ad, Flacc, CG17652, CG10650, slmo, CG1428, Mnr, CG13330, thoc5, lncRNA:noe, Mt2, Gpo1, CG12213, Lam, CG31650, cyst, pbl,
CG3734, GABA-B-R3, fzy, Mcr, CG42663, CG7943, CG14636, CG17343, Moca-cyp, CG33514, Ntl, fig, CG8839, Jheh1, Hgsnat, DNAlig1, Debcl, btd, Tsp33B, CG17999, T48, Grasp65, Obp73a, CG33144, Aven,
CG10738, Lrr47, Rrp40, AQP, CG9512, CG8064, CG33654, CG8641, RpS3, mRpL55, RpS14a, SREBP, CG13771, Rlip, Cirl, CG15093, CG6983, FBgn0261353, CG7766, CG31109, CG14006, roq, CG11200, Coop, AP-1mu,
CG34288, E(Pc), PRL-1, Cyp6t3, Kdm2, Ptip, alpha-Est7, Oatp58Db, CG10175, Galphaf, CG2225, CG15739, CG6337, x16, Mtpalpha, CG4133, LS2, CG32452, CG9519, CG31538, CG10936, BicD, Jupiter, kri, Trap1,
CG31418, TTLL6B, 7B2, CG6928, kuk, Pde1c, Ccdc39, tkv, XNP, Nmdmc, mIF2, svr, CG31156, CG7231, C1GalTA, Sec5, mus312, CG34174, Trf4-1, ImpL2, CG17883, cype, Bace, CG12106, Bgb,
Rnb, gcl, Map205, Moe, bnl, kmr, TfIIFalpha, Mhcl, phol, Or94b, Pus1, Polr2M, CG10912, Cf2, AP-1gamma, Jon25Bii, elg1, pdm2, LSm1, nito, CG13991, CG10376, eIF2Bepsilon, ND-18, CG9992,
CG9029, ImpE2, Xport-A, CG31998, Ppi1, Pcyt1, B-H1, TwdlF, DCP1, CTCF, Cyp309a1, Mesh1, kdn, CG5880, CG17202, CG18190, CG31643, Tbcd, BEAF-32, aru, Pvr, CG32280, CG14285, Fbp1, Ugt316A1,
CG5011, eff, mira, CG18179, Sesn, ssx, lig, CG11449, CG30503, CG2162, gdl, CG9003, GCS1, CG42336, CG1827, Gnpat, CG12880, Vha68-2, nudE, ODA-Dnal1, Tyler, noc, Nmda1, CG7963, CG5013,
CG13871, Elba3, CG5504, Hecw, CG9674, FBgn0016700, Spn42Dc, CG18666, CG17658, CG17777, EMC8-9, gus, CG11089, CG16721, CG7149, CG7220, sog, CG15891, Smvt, tzn, CG16957, MED23, bab1, PolH, CCT5,
rogdi, CG4362, U3-55K, Polr1C, CG4611, Lsp2, lute, Dlc90F, CG4210, Dnz1, CLS, CG3764, Pus7, drk, PTPMT1, Ip6k, CG9993, CG6761, SdhC, Irk1, pcm, brk, Rpt2, CG3552, AdoR,
CG17648, CG7548, CG11839, CG7408, Dyrk3, CG14860, CG31673, E(spl)m4-BFM, Tektin-C, CG10366, hd, Cdk9, nsl1, CG31516, cno, Cyp4ad1, CG3868, brat, hmw, Mcm10, St1, scramb1, Cyp4d8, Gos28, tay,
Drat, br, Prp18, nmo, CG43163, CG34135, elB, alpha-Est1, Ufd1, CG7728, stc, dos, goe, rg, CG34164, CSN1b, ems, CG6912, CG5746, CG6805, Idh3a, DCTN1-p150, Dfd, OtopLb, Tmep,
CG3038, Cyp313a3, aus, CG9166, CG4806, CG34404, Etfb, CG31612, CG10336, CG4318, CG9449, CG1116, ci, gukh, CG42699, CG14411, Naprt, CG13992, CG11370, GIIIspla2, CG7420, Sting, CG8314, Dif, CG11756,
Spase22-23, Shrm, CG31125, HP1D3csd, Nipsnap, CG8661, kappaTry, stwl, Arp2, Npc2g, CG32668, IP3K1, GlyRS, qkr58E-3, CG6421, Ubr1, rha, asf1, CG13744, Kaz-m1, pds5, hebe, FBgn0036999, CG12104, bip1,
CG30403, Rab3, Cyp4p3, CG14427, CG17600, CG10035, flfl, Sulf1, rt, su(w[a]), RpL23, Ars2, CG14488, Nab2, Rnp4F, mei-W68, Or85f, CG5767, CysRS-m, CG3198, l(2)37Cd, CG2003, Btk, CG1463, Ance,
RNF220, CG31674, hbn, Bap170, Prosalpha4, CROT, CG31199, Pfrx, CG11537, CG33155, pck, Rip11, Doc3, aos, eEFSec, S6k, nmd, Phf5a, FBgn0031308, Regnase-1, CG8320, scrib, Cyp6a2, Hs6st, Best1,
Nph, Samtor, CG11147, CG3434, Smg5, CG6550, CG1529, Cyp40, LysRS, qua, Gbs-70E, CG15545, ifc, FBgn0035416, Prp31, CG13653, brp, sea, S, ZC3H3, WDR79, CG14829, bumpel, CG12420, CG13151,
UQCR-6.4, CG3085, CG3942, PolD1, CG31463, Rack1, Charon, cdi, Uch, Taf2, Fas2, CG14260, CG3746, CG2444, Acsx3, Kpc1, HBS1, Ank2, AP-2sigma, Ehbp1, cv-2, asp, CG34435, tamo, CG7386,
eIF2beta, enok, Use1, Cat, Atu, AhcyL1, CG16903, CG7049, CG3638, Hmt4-20, Fum3, CG14805, Pkc98E, RhoGAP93B, CG11095, FBgn0000054, Trmt112, Adk2, CG31086, CG30350, RapGAP1, FBgn0032359, Cdk12, FBgn0259979, NUCB1,
Cipc, CG31251, Cog3, FBgn0019643, Rok, CG8490, bowl, Rpn7, CG13894, CG12301, larp, CG34225, Enoph, VhaM9.7-b, CG7376, Hrd3, fs(1)Ya, CG7565, schuy, Pym, CG15625, Caf1-105, Hex-C, CG8814, Dlip3,
FBgn0261882, CG42380, CG10654, Tie, CG14840, Dscam2, Elp2, CG13671, CG3987, Gp93, Pop4, CG13331, CG31957, CG3184, CG31145, Rim2, Fbxl7, SNRPG, LanB1, eIF3l, Atg13, CG11470, S-Lap5, CG3097, mav,
CG33474, FipoQ, Ctf4, Pp4-19C, CG6652, mute, CG13921, CG14357, CG3534, Nmdar1

Targets from modENCODE-24-JAN-11,REDfly-18-JAN-11 (3):
- ftz (fushi tarazu)
- kni (knirps)
- salm (spalt major)
